Butylated Hydroxytoluene
Rattus norvegicus, Comparative Toxicogenomics Database, MeSH D002084

Butylated Hydroxytoluene results in increased expression of mRNA:
- Actg1, Apoa4, Cd81, Cdk2ap2, Cyp2b2, Cyp2c7, Gnmt, Gpld1, Gstm2, C5, Nrbf2, Pomp, Ttr (PMID 12082028)
- Cyp2b1, Gstp1, Gstt1 (PMID 15110098)
- Cyp2c6, Cyp3a9 (PMID 18539377)
- Hmox1 (PMID 12420312)
- Nqo1 (PMID 20308224)
- Tp53 (PMID 9780227)

Butylated Hydroxytoluene results in increased activity of protein:
- Akr7a3, Gsta5 (PMID 9328168)
- Hmgcr (PMID 9199277)
- Nqo1 (PMID 16045903)

Butylated Hydroxytoluene affects the expression of mRNA:
- Hck, Il15, Rnf112, Tdo2 (PMID 18539377)

Butylated Hydroxytoluene results in increased expression of protein:
- Cyp2b1, Cyp2b2 (PMID 15110098)
- Akr7a3 (PMID 8198522)

Butylated Hydroxytoluene results in increased phosphorylation of protein:
- Akt1 (PMID 17604070)

Butylated Hydroxytoluene results in decreased phosphorylation of protein:
- Gja1 (PMID 7586169)

Butylated Hydroxytoluene results in decreased methylation of gene:
- Hras (PMID 9780227)

Butylated Hydroxytoluene results in increased activity of:
- Nras (PMID 3040652)

Butylated Hydroxytoluene results in decreased susceptibility to protein:
- Tgfa (PMID 7593635)

Interactions in context:
- Butylated Hydroxytoluene inhibits the reaction [ganglioside, GD3 results in increased secretion of AIFM2 protein] (PMID 14987999)
- Butylated Hydroxytoluene inhibits the reaction [Hydrogen Peroxide results in increased secretion of AIFM2 protein] (PMID 14987999)
- Butylated Hydroxytoluene inhibits the reaction [[ferrous sulfate co-treated with Edetic Acid] results in decreased activity of ATP2A1 protein] (PMID 12870653)
- Butylated Hydroxytoluene inhibits the reaction [Free Radicals results in decreased activity of ATP2A1 protein] (PMID 12870653)
- Butylated Hydroxytoluene inhibits the reaction [ganglioside, GD3 results in increased cleavage of and results in increased activity of CASP3 protein] (PMID 10783138)
- Butylated Hydroxytoluene inhibits the reaction [Lithium Carbonate results in increased activity of CASP3 protein] (PMID 27588890)
- Butylated Hydroxytoluene inhibits the reaction [cholestane-3,5,6-triol results in decreased activity of CAT protein] (PMID 9306888)
- Butylated Hydroxytoluene inhibits the reaction [Ethanol results in decreased expression of DCX protein] (PMID 17067360)
- Butylated Hydroxytoluene inhibits the reaction [ganglioside, GD3 results in increased secretion of DIABLO protein] (PMID 14987999)
- Butylated Hydroxytoluene inhibits the reaction [Hydrogen Peroxide results in increased secretion of DIABLO protein] (PMID 14987999)
- Butylated Hydroxytoluene promotes the reaction [GSTA5 protein affects the metabolism of aflatoxin B1-2,3-oxide] (PMID 8198522)
- Butylated Hydroxytoluene results in increased expression of and results in increased activity of GSTA5 protein (PMID 8198522)
- zinc chloride inhibits the reaction [Butylated Hydroxytoluene results in increased secretion of HEXB protein] (PMID 15272608)
- Butylated Hydroxytoluene inhibits the reaction [TNF protein results in increased activity of NFKB1 protein] (PMID 15713255)
- Butylated Hydroxytoluene inhibits the reaction [Cadmium Chloride results in decreased phosphorylation of NFKBIA protein] (PMID 16478757)
- Butylated Hydroxytoluene inhibits the reaction [Cadmium results in decreased phosphorylation of NFKBIA protein] (PMID 16478757)
- Butylated Hydroxytoluene inhibits the reaction [Streptozocin results in increased expression of NGF mRNA] (PMID 9748608)
- Butylated Hydroxytoluene inhibits the reaction [iron(II)-ascorbic acid complex results in increased expression of PON2 protein] (PMID 17916643)
- Butylated Hydroxytoluene inhibits the reaction [Ethanol results in increased expression of PTGS2 mRNA] (PMID 17067360)
- Butylated Hydroxytoluene inhibits the reaction [Cadmium Chloride results in decreased activity of RELA protein] (PMID 16478757)
- Butylated Hydroxytoluene inhibits the reaction [Cadmium results in decreased activity of RELA protein] (PMID 16478757)
- Butylated Hydroxytoluene inhibits the reaction [TNF protein affects the localization of RELA protein] (PMID 15713255)
- Butylated Hydroxytoluene inhibits the reaction [TNF protein results in increased activity of RELA protein] (PMID 15713255)
- Butylated Hydroxytoluene inhibits the reaction [Streptozocin results in increased expression of TAC1 mRNA] (PMID 9748608)
- Butylated Hydroxytoluene inhibits the reaction [TNF protein results in decreased uptake of Excitatory Amino Acid Agents] (PMID 15713255)

Effects on cell and tissue processes:
- Butylated Hydroxytoluene results in increased DNA methylation, in Liver (PMID 9780227)
- Butylated Hydroxytoluene inhibits the reaction [Risperidone results in increased glutathione catabolic process], in Hepatocytes (PMID 27387968)
- Butylated Hydroxytoluene inhibits the reaction [Lithium Carbonate results in increased lipid catabolic process], in Myocytes, Cardiac (PMID 27588890)
- Butylated Hydroxytoluene inhibits the reaction [doxorubicin-iron complex results in increased membrane lipid catabolic process], in Heart, Mitochondria (PMID 7841943)
- Butylated Hydroxytoluene inhibits the reaction [[Iron co-treated with Ascorbic Acid] results in increased membrane lipid catabolic process], in Brain, Synaptosomes (PMID 11551671)
- Butylated Hydroxytoluene results in decreased membrane lipid catabolic process, in Brain (PMID 6896723)
- Butylated Hydroxytoluene inhibits the reaction [Risperidone results in increased mitochondrial depolarization], in Hepatocytes (PMID 27387968)
- Butylated Hydroxytoluene inhibits the reaction [Risperidone results in increased negative regulation of cell growth], in Hepatocytes (PMID 27387968)
- Butylated Hydroxytoluene inhibits the reaction [Risperidone results in increased positive regulation of reactive oxygen species biosynthetic process], in Hepatocytes (PMID 27387968)
- Butylated Hydroxytoluene inhibits the reaction [[Doxorubicin results in increased reactive oxygen species metabolic process] which results in increased abundance of Reactive Oxygen Species], in Myocytes, Cardiac, Cells, Cultured, Intracellular Space (PMID 34105389)
- Butylated Hydroxytoluene inhibits the reaction [Lithium Carbonate results in increased release of cytochrome c from mitochondria], in Mitochondria (PMID 27588890)
- Butylated Hydroxytoluene inhibits the reaction [tert-Butylhydroperoxide results in increased response to oxidative stress], in Testis (PMID 12423650)
